Relations of Homo sapiens TTLL4 in Comparative Toxicogenomics Database, through Pathway Commons
Gene-to-gene relations here were derived automatically, often by joining two papers through a shared chemical. They need not mean that one gene acts on the other.

TTLL4 has its expression controlled by PPARA [PMID 19710929].
TTLL4 is affected by 17beta-estradiol [PMID 31614463]; all-trans-retinoic acid [PMID 33167477]; benzene-1,2,4-triol [PMID 17572062]; benzo[a]pyrene [PMID 32234424]; bisphenol A [PMID 31601247]; caffeine [PMID 35688186]; cobalt dichloride [PMID 19320972]; copper(II) sulfate [PMID 19549813]; cyclosporin A [PMID 20106945, 25562108]; dicrotophos [PMID 28302478]; doxorubicin [PMID 29803840]; formaldehyde [PMID 23649840]; pirinixic acid [PMID 19710929]; sunitinib [PMID 31533062].